L-lysine biosynthesis via DAP pathway in Haloarcula marismortui (strain ATCC 43049 / DSM 3752 / JCM 8966 / VKM B-1809) (Halobacterium marismortui)

Class: Amino-acid biosynthesis

Sub-pathway: (S)-tetrahydrodipicolinate from L-aspartate
Step 3 of 4: 4-hydroxy-tetrahydrodipicolinate synthase, gene dapA (rrnAC0207), UniProt Q5V5D4, EC 4.3.3.7
  L-aspartate 4-semialdehyde + pyruvate = (2S,4S)-4-hydroxy-2,3,4,5-tetrahydrodipicolinate + H2O + H(+) [RHEA:34171]
  Location: Cytoplasm
  Evidence for the pathway: by sequence model
Step 4 of 4: 4-hydroxy-tetrahydrodipicolinate reductase, gene dapB (rrnAC0206), UniProt Q5V5D5, EC 1.17.1.8
  (S)-2,3,4,5-tetrahydrodipicolinate + NAD(+) + H2O = (2S,4S)-4-hydroxy-2,3,4,5-tetrahydrodipicolinate + NADH + H(+) [RHEA:35323]
  (S)-2,3,4,5-tetrahydrodipicolinate + NADP(+) + H2O = (2S,4S)-4-hydroxy-2,3,4,5-tetrahydrodipicolinate + NADPH + H(+) [RHEA:35331]
  Location: Cytoplasm
  Evidence for the pathway: by sequence model
